NPHP4 (Homo sapiens): relations recorded in Comparative Toxicogenomics Database
Pathway Commons computed the links between genes from records about chemicals. Many just mean that two genes share a chemical or a treatment in the cited papers.

NPHP4 has its expression controlled by NOG [PMID 27188386].
NPHP4 has its state changed by ABCC1 [PMID 12018890, 23052202, 26598702]; AQP9 [PMID 15336539, 16968895, 19100828, 23563754, 25953102, 26598702]; CSF3 [PMID 22940758, 26598702]; SLC2A1 [PMID 17064664, 26598702].
NPHP4 is affected by Aflatoxin B2 alpha [PMID 30157460]; Arsenic [PMID 25304211]; Arsenic Trioxide [PMID 26598702]; CGP 52608 [PMID 28238834]; FR900359 [PMID 37730182]; acrylamide [PMID 32763439]; aflatoxin B1 [PMID 30157460]; all-trans-retinoic acid [PMID 33167477]; benzo[a]pyrene [PMID 30157460]; benzo[e]pyrene [PMID 30157460]; bisphenol A [PMID 31601247]; butanal [PMID 26079696]; caffeine [PMID 35688186]; cisplatin [PMID 27392435]; coumarin [PMID 35688186]; dorsomorphin [PMID 27188386]; hydralazine [PMID 17183730]; mercury dibromide [PMID 26272509, 27188386]; methapyrilene [PMID 30157460]; methylmercury chloride [PMID 28001369]; p-chloromercuribenzoic acid [PMID 26272509, 27188386]; sodium arsenite [PMID 29361514, 34032870]; sunitinib [PMID 31533062]; tert-butyl hydroperoxide [PMID 15336504]; valproic acid [PMID 17183730].
NPHP4 is in a complex with RORA.